Organism: Homo sapiens

Subunits
DNA ligase 3 (LIG3, UniProt P49916), EC 6.5.1.1. Interacts with DNA-repair protein XRCC1 and can correct defective DNA strand-break repair and sister chromatid exchange following treatment with ionizing radiation and alkylating agents.
Bifunctional polynucleotide phosphatase/kinase (PNKP, UniProt Q96T60), EC 3.1.3.32; 2.7.1.78. Plays a key role in the repair of DNA damage, functioning as part of both the non-homologous end-joining (NHEJ) and base excision repair (BER) pathways. Through its two catalytic activities, PNK ensures that DNA termini are compatible with extension and ligation by either removing 3'-phosphates from, or by phosphorylating 5'-hydroxyl groups on, the ribose sugar of the DNA backbone.
DNA polymerase beta (POLB, UniProt P06746), EC 2.7.7.7; 4.2.99.-. Repair polymerase that plays a key role in base-excision repair. Has 5'-deoxyribose-5-phosphate lyase (dRP lyase) activity that removes the 5' sugar phosphate and also acts as a DNA polymerase that adds one nucleotide to the 3' end of the arising single-nucleotide gap. Conducts 'gap-filling' DNA synthesis in a stepwise distributive fashion rather than in a processive fashion as for other DNA polymerases.
DNA repair protein XRCC1 (XRCC1, UniProt P18887). Corrects defective DNA strand-break repair and sister chromatid exchange following treatment with ionizing radiation and alkylating agents.

Enzyme or complex: DNA ligase III-XRCC1-PNK-DNA-pol III multiprotein complex